Isopentenyl diphosphate biosynthesis via mevalonate pathway in Methanocella arvoryzae (strain DSM 22066 / NBRC 105507 / MRE50)

Class: Isoprenoid biosynthesis

Member: Phosphomevalonate dehydratase small subunit, gene UNCMA_29450, UniProt Q0W8R3, EC 4.2.1.182
  (R)-5-phosphomevalonate => (2E)-3-methyl-5-phosphooxypent-2-enoate + H2O [RHEA:78975]
  Function: Component of a hydro-lyase that catalyzes the dehydration of mevalonate 5-phosphate (MVA5P) to form trans-anhydromevalonate 5-phosphate (tAHMP). Involved in the archaeal mevalonate (MVA) pathway, which provides fundamental precursors for isoprenoid biosynthesis, such as isopentenyl diphosphate (IPP) and dimethylallyl diphosphate (DMAPP).
  Evidence for the pathway: by sequence model
